Mercury
Gallus gallus, Comparative Toxicogenomics Database, MeSH D008628

Interactions in context:
- Mercury inhibits the reaction [Progesterone binds to PGR protein] (PMID 2053848)
